Equation: (2E,6E)-farnesyl diphosphate + 2 H2O = 7-epi-ent-eudesmane-5,11-diol + diphosphate
Left side:
- (2E,6E)-farnesyl diphosphate [2-trans,6-trans-farnesyl diphosphate(3−)]: CHEBI:175763; formula C15H25O7P2, charge -3; SMILES CC(C)=CCC/C(C)=C/CC/C(C)=C/COP(=O)([O-])OP(=O)([O-])[O-]
- 2 x H2O [water]: CHEBI:15377; formula H2O, charge 0; SMILES O
Right side:
- 7-epi-ent-eudesmane-5,11-diol: CHEBI:142536; formula C15H28O2, charge 0; SMILES C[C@H]1CCC[C@@]2(C)CC[C@@H](C(C)(C)O)C[C@]12O
- diphosphate [diphosphate(3−)]: CHEBI:33019; formula HO7P2, charge -3; SMILES O=P([O-])([O-])OP(=O)([O-])O
Reaction SMILES (left to right): CC(C)=CCC/C(C)=C/CC/C(C)=C/COP(=O)([O-])OP(=O)([O-])[O-].[H]O[H].[H]O[H]>>C[C@H]1CCC[C@@]2(C)CC[C@@H](C(C)(C)O)C[C@]12O.O=P([O-])([O-])OP(=O)([O-])O
Status: approved, chemically balanced.

Enzymes curated in Swiss-Prot (2 proteins, 1 organisms):
- Zea mays (Maize): EDS (A0A1D6EFT8; physiological direction left-to-right; experimental; PMID:29570233); EDS (A0A3L6G2C1; physiological direction left-to-right; by similarity)

Literature: PMID:29570233

Enzyme classification: EC 4.2.3.197, eudesmane-5,11-diol synthase
Cross-references: MetaCyc RXN-20043; KEGG R12259
Rhea entry RHEA:58164.
